Suppression of STAT5 binding to cytokine gene promoters leads to Suppression of IL-4 production
Key event relationship 2026, AOP-Wiki
Upstream event: Suppression of STAT5 binding to cytokine gene promoters
Downstream event: Suppression of IL-4 production

Taxa (evidence): Homo sapiens (high), Mus musculus (high)
Life stages: All life stages (high)
Sex: Unspecific (high)

Part of:
- Inhibition of JAK3 leading to impairment of T-Cell Dependent Antibody Response (AOP 315)

Description:
A STAT5 binding site (TTCATGGAA) has been identified in intron 2 of the Il4 gene, near HSII (Hural, et al. 2000). Another potential STAT5 binding site (TTCTAAGAA) is conserved between mice and humans, and is located near HSIII. STAT5A binds to the sites near HSII and HSIII, which could provide a mechanism through which STAT5A mediates Il4 gene accessibility and participates in the induction of IL-4 production. Enhanced STAT5 signaling results in a larger proportion of cells producing IL-4. A consensus STAT site that preferentially associates with STAT5 contributes to its enhancer activity in mast cells. The intron element plays a role in acquiring and/or maintaining the IL-4 gene locus in a demethylated state in IL-4-producing cells.
Constitutively active STAT5A (STAT5A1*6) restores the capacity to produce IL-4 in cells primed under Th2 conditions in the absence of IL-2, suggesting that STAT5 activation plays a critical role in Th2 differentiation (Zhu, et al. 2003, Zhu, et al. 2004). Additionally, IL-2 critically regulates Th2 differentiation in a STAT5-dependent manner, acting early at the locus encoding IL-4Ra to induce expression of this receptor (IL-4Rα) (Liao, et al. 2008) and later to open chromatin accessibility at the Th2 locus, which encodes IL-4 and IL-13 (Cote-Sierra, et al. 2004).
The development of Th2 cells was reportedly impaired in STAT5a-/-CD4+ T cells, even in the presence of IL-4. Retrovirus-mediated expression of STAT5A restored Th2 cell differentiation in STAT5a-/-CD4+ T cells. Th2 cell-mediated immune responses were diminished in STAT5a-/- mice. When stimulated with anti-CD3 mAb, CD4+ T cells that produced IL-4, but not IFN-γ (Th2 cells), were significantly decreased in STAT5a-/- mice compared with those in wild-type mice, suggesting that STAT5A plays a regulatory role in T helper cell differentiation (Kagami, et al. 2001).

Weight of evidence:
IL-2 stabilizes the accessibility of the Il4 gene. STAT5, a key transducer of IL-2 function, binds to sites in the second intron of the Il4 gene (Cote-Sierra, et al. 2004).
5C.C7 cells infected with a retrovirus expressing a constitutively active form of STAT5A (STAT5A1*6) were shown to be primed for IL-4 production.
STAT5a/b mutant peripheral T cells in mice are profoundly deficient in proliferation and fail to undergo cell cycle progression or to express genes controlling cell cycle progression. STAT5 proteins are essential mediators of IL-2 signaling in T cells (Willerford, et al. 1995).
IL-2 is one of the earliest cytokines produced by activated T cells and mediates its actions primarily through the activation of STAT5 proteins. A STAT5-chromatin immunoprecipitation assay (ChIP) was performed using chromatin from freshly isolated CD4 T cells to identify in vivo IL-2-activated STAT5 gene targets. The immunoprecipitated chromatin yielded a number of distinct clones based on sequencing. One clone mapped to chromosome 16 152,916 to 153,096 upstream of the C-MAF gene, and contained a consensus GAS motif (Rani, et al. 2011).
Heat map analysis of expression profiles of IL-2 regulated genes (sorted by superenhancer binding scores for STAT5, from strongest to weakest) revealed that STAT5-bound superenhancer-containing genes were highly induced by IL-2 (Li, et al. 2018).
Cells primed under Th2, but not Th1, conditions showed an association of STAT5A with HSII and HSIII. In addition, cells infected with the STAT5A1*6 retrovirus acquired IL-4-producing capacity, and STAT5 was associated with DNA elements near HSII and HSIII (Zhu, et al. 2003).
CD4+ T cell-mediated allergic inflammation was reportedly diminished in STAT5A-deficient (STAT5a-/-) mice. Furthermore, Th2 cell differentiation was also impaired in STAT5a-/- mice, even when purified CD4+ T cells were stimulated with anti-CD3 and anti-CD28 antibodies in the presence of IL-4 (Kagami, et al. 2001).

Biological plausibility:
Th2 cell differentiation from antigen-stimulated splenocytes was significantly decreased in STAT5a-/- mice as compared with that in wild-type mice. The intrinsic expression of STAT5a in CD4+ T cells is required for Th2 cell differentiation and STAT5a is involved in the development of CD4+CD25+ immunoregulatory T cells that modulate T helper cell differentiation toward Th2 cells (Kagami, et al. 2001).
IL-4 production was reportedly induced by STAT5 phosphorylation. STAT5 phosphorylation facilitates STAT5 dimerization, transport to the nucleus, and gene regulation (56-Levy-2002). PPARs are members of the nuclear hormone receptor superfamily. STAT5 is able to inhibit PPAR-regulated gene transcription. Conversely, ligand-activated PPAR can inhibit STAT5-regulated transcription. STAT5 and PPAR disparate pathways are subject to mutually inhibitory crosstalk. The extent of the inhibitory crosstalk was dependent on the relative expression levels of each transcription factor (Shipley and Waxman 2004).

Empirical evidence:
When stimulated with anti-CD3 mAb, CD4 T cells that produced IL-4, but not IFN-γ (Th2 cells), were significantly decreased in STAT5a-/- mice as compared with those in wild-type mice. In contrast, CD4 T cells that produced IFN-γ, but not IL-4 (Th1 cells), were significantly increased in STAT5a-/- mice, and T helper cell differentiation was biased toward Th1 cells in STAT5a-/- mice (Kagami, et al. 2001).
In another study, BALB/c mice were exposed to PFNA (0, 1, 3, or 5 mg/kg/day) for 14 days. Exposure to PFNA led to a decrease in the weight of lymphoid organs. Cell cycle arrest and apoptosis were observed in the spleen and thymus following PFNA exposure. PFNA reduced the production of IL-4 by splenic lymphocytes and was associated with increases in messenger RNA (mRNA) of PPAR (Fang, et al. 2008). In a related study using male Sprague-Dawley rats given the same PFNA doses for the same duration, similar effects were observed on body and thymus weights and mRNA of PPARα.
Other authors described that cells infected with STAT5A retrovirus acquired the capacity to produce IL-4 when cultured in the presence of anti-IL-4; the strength of STAT5 signaling correlated with the percentage of IL-4 producers observed in the primed cell population (Zhu, et al. 2003).
STAT5 interacts with transcriptional regulatory regions and regulates T cell differentiation by enhancing key genes (Adamson, et al. 2009). Th2 differentiation in both mouse and human CD4 T cells is critically dependent on IL-2 (Ben-Sasson, et al. 1990, McDyer, et al. 2002).

Uncertainties and inconsistencies:
GAS is a STAT3-target gene, therefore STAT3 could regulate IL-4 production (Campia, et al. 2015). Additionally, Lederer et al. demonstrated that STAT6 binds to a sequence in the IL-4 promoter (Lederer, et al. 1996).

Known modulating factors:
Adenosine can inhibit IL-2-dependent proliferation of CTLL-2 T cells. This inhibition was reportedly associated with a reduction in tyrosine phosphorylation of STAT5A and STAT5B, which was mediated by the activation of a protein tyrosine phosphatase (PTP). The PTP Src homology region 2 domain-containing phosphatase-2 (SHP-2) was implicated in STAT5A/B dephosphorylation because adenosine strongly increased tyrosine phosphorylation of SHP-2 and the formation of complexes consisting of SHP-2 and STAT5 in IL-2- stimulated CTLL-2 T cells. In contrast, adenosine did not affect the phosphorylation status of the upstream kinases JAK1 or JAK3. The inhibitory effect of adenosine on STAT5A/B phosphorylation was mediated through cell surface A2a and A2b receptors, and involved associated cAMP/protein kinase A (PKA)-dependent signaling pathways (Zhang, et al. 2004).

Quantitative understanding:
CD4+ T cell blasts from BALB/c mice were cultured in the presence or absence of the antioxidant N-acetylcysteine (NAC). T cells preferentially followed a Th2 differentiation pathway. Treatment of CD4+ T cell blasts with 10 mM NAC increased Th1 cytokine production and decreased IL-4 production as compared to untreated controls. T cells treated with NAC also showed decreased levels of phosphorylated STAT5 (Shatynski, et al. 2012).
Mycophenolic acid (MPA) treatment dramatically reduced STAT5 phosphorylation, without affecting the expression of CD25 and the levels of IL-2 (He, et al. 2011). Significantly lower concentrations of IL-4 were detected in the supernatants of MPA (5 µM)-treated T cells (Liu, et al. 2013).

Response-response relationship:
Once STATs are recruited to the activated JAK/receptor complex and are tyrosine phosphorylated within the SH2 domain by JAKs, they form dimers and/or tetramers, translocate to the nucleus, and associate with promoter regions, such as gamma activated sequence (GAS) elements. STAT dimers can bind to GAS DNA sequences (TTCN3GAA) to induce transcription. The STAT5 dimers can also form tetramers through interactions between residues (I28, F81, and L82) in their N-terminal regions. These STAT5 tetramers bind to pairs of GAS motifs separated by a linker of 6–22 nucleotides (Lin, et al. 2012). Mutational studies have demonstrated that STAT5 is important for IL-2-induced gene expression. The interaction of STATs with gene promoters can enhance the expression of its target genes (Able, et al. 2017).
It was reported that while the wild-type construct displayed 4.6-fold IL-2 inducibility in YT cells, selective mutation of GAScI (M1), GASn (M2), and GAScII (M3) motifs modestly lowered IL-2 inducibility (M1 1.7-fold, M2 2.9-fold, M3 1.6-fold, respectively). Double mutation of GAScI and GASn (M4) or GASn and GAScII (M5) more potently decreased IL-2 inducibility, and simultaneous mutation of GAScI and GAScII (M6) or of all the GAS motifs (M7) abrogated IL-2 inducibility (M4 1.2-fold, M5 1.4-fold, M6 1.0-fold, M7 1.0-fold, respectively). These results suggest that all the GAS motifs are required for maximal IL-2 inducibility, including IL-4 induction (Kim, et al. 2001).

Time scale:
A STAT5 binding site (TTCATGGAA) has been identified in intron 2 of the Il4 gene. HS V (also known as CNS2) is a 3’ enhancer in the Il4 locus. HS V is essential for IL-4 production by Tfh cells. Mice lacking HS V display marked defects in Th2 humoral immune responses, as evidenced by abrogated IgE and sharply reduced IgG1 production in vivo. HS V-deficient (ΔV) mice displayed complete abrogation of IgE production despite only mild reduction in Th2 responses. HS V-deficiency affected Il4 transcription in T cells naïve T cells lacking the HS V (CNS2) region were completely unable to produce Il4 transcripts following ex vivo stimulation with anti-CD3 and anti-CD28 antibodies for 180 min. In a similar time course assay (240 min), in vitro differentiated Th2 cells stimulated with phorbol 12-myristate 13-acetate (PMA) and ionomycin showed only a 50% reduction in Il4 transcription (Vijayanand, et al. 2012).
Phosphorylation of STAT5 was reportedly decreased by nearly two-fold in NOX2-deficient T cells as compared to that in wild-type controls by intracellular staining 12 and 24 h after activation with immobilized anti-CD3 and soluble anti-CD28. PCR analysis also revealed decreases in Il4 and Il4rα mRNA expression in NOX2-deficient T cells (Shatynski, et al. 2012).

Feedback loops:
STAT5 can upregulate a number of molecules, including cytokine-inducible SH2 proteins (CIS family, also referred to as the SOCS or SSI family) (Yasukawa, et al. 2000). Some CIS family proteins might be involved in the cross-regulation of cytokine networks and may regulate Th1 and Th2 cell differentiation (Dickensheets, et al. 1999, Losman, et al. 1999). CIS1, a prototype of CIS family proteins, is induced by STAT5 and inhibits STAT5 activation by blocking the interaction between STAT5 and cytokine receptors (Yasukawa, et al. 2000). Thus, CIS1 seems to function in classical negative feedback of STAT5 signaling.
IL-2 acts on the same cell that secretes the cytokine. For instance, IL-2 produced by T cells operates on the same T cells that make this cytokine or on nearby cells. With the highest levels in secondary lymphoid organs, IL-2 is believed to act in an autocrine or paracrine manner to support effector and memory CD8 T cell differentiation (Kalia and Sarkar 2018). IL-2Rα expression is triggered by antigens, mitogen lectins, or antibodies to the TCR through STAT5. These signals also result in the secretion of IL-2, which in turn can increase and prolong IL-2Rα expression, thus acting as a positive feedback regulator of its own high-affinity receptor (Waldmann 1989). Therefore, STAT5 deficiency disrupted T cell function.

References:
Able AA, Burrell JA, Stephens JM. 2017. STAT5-Interacting Proteins: A Synopsis of Proteins that Regulate STAT5 Activity. Biology (Basel) 6. DOI: 10.3390/biology6010020.
Adamson AS, Collins K, Laurence A, O'Shea JJ. 2009. The Current STATus of lymphocyte signaling: new roles for old players. Curr Opin Immunol 21:161-166. DOI: 10.1016/j.coi.2009.03.013.
Ben-Sasson SZ, Le Gros G, Conrad DH, Finkelman FD, Paul WE. 1990. IL-4 production by T cells from naive donors. IL-2 is required for IL-4 production. J Immunol 145:1127-1136.
Campia I, Buondonno I, Castella B, Rolando B, Kopecka J, Gazzano E, Ghigo D, Riganti C. 2015. An Autocrine Cytokine/JAK/STAT-Signaling Induces Kynurenine Synthesis in Multidrug Resistant Human Cancer Cells. PLoS One 10:e0126159. DOI: 10.1371/journal.pone.0126159
PONE-D-14-48346 [pii].
Cote-Sierra J, Foucras G, Guo L, Chiodetti L, Young HA, Hu-Li J, Zhu J, Paul WE. 2004. Interleukin 2 plays a central role in Th2 differentiation. Proc Natl Acad Sci U S A 101:3880-3885. DOI: 10.1073/pnas.0400339101.
Dickensheets HL, Venkataraman C, Schindler U, Donnelly RP. 1999. Interferons inhibit activation of STAT6 by interleukin 4 in human monocytes by inducing SOCS-1 gene expression. Proc Natl Acad Sci U S A 96:10800-10805. DOI: 10.1073/pnas.96.19.10800.
Fang X, Zhang L, Feng Y, Zhao Y, Dai J. 2008. Immunotoxic effects of perfluorononanoic acid on BALB/c mice. Toxicol Sci 105:312-321. DOI: 10.1093/toxsci/kfn127.
He X, Smeets RL, Koenen HJ, Vink PM, Wagenaars J, Boots AM, Joosten I. 2011. Mycophenolic acid-mediated suppression of human CD4+ T cells: more than mere guanine nucleotide deprivation. Am J Transplant 11:439-449. DOI: 10.1111/j.1600-6143.2010.03413.x.
Hural JA, Kwan M, Henkel G, Hock MB, Brown MA. 2000. An intron transcriptional enhancer element regulates IL-4 gene locus accessibility in mast cells. J Immunol 165:3239-3249. DOI: 10.4049/jimmunol.165.6.3239.
Kagami S, Nakajima H, Suto A, Hirose K, Suzuki K, Morita S, Kato I, Saito Y, Kitamura T, Iwamoto I. 2001. Stat5a regulates T helper cell differentiation by several distinct mechanisms. Blood 97:2358-2365. DOI: 10.1182/blood.v97.8.2358.
Kalia V, Sarkar S. 2018. Regulation of Effector and Memory CD8 T Cell Differentiation by IL-2-A Balancing Act. Front Immunol 9:2987. DOI: 10.3389/fimmu.2018.02987.
Kim HP, Kelly J, Leonard WJ. 2001. The basis for IL-2-induced IL-2 receptor alpha chain gene regulation: importance of two widely separated IL-2 response elements. Immunity 15:159-172. DOI: 10.1016/s1074-7613(01)00167-4.
Lederer JA, Perez VL, DesRoches L, Kim SM, Abbas AK, Lichtman AH. 1996. Cytokine transcriptional events during helper T cell subset differentiation. J Exp Med 184:397-406. DOI: 10.1084/jem.184.2.397.
Li Y, Liu X, Wang W, Wang S, Zhang J, Jiang S, Wang Y, Li L, Li J, Zhang Y, Huang H. 2018. Low-dose IL-2 expands CD4(+) regulatory T cells with a suppressive function in vitro via the STAT5-dependent pathway in patients with chronic kidney diseases. Ren Fail 40:280-288. DOI: 10.1080/0886022X.2018.1456462.
Liao W, Schones DE, Oh J, Cui Y, Cui K, Roh TY, Zhao K, Leonard WJ. 2008. Priming for T helper type 2 differentiation by interleukin 2-mediated induction of interleukin 4 receptor alpha-chain expression. Nat Immunol 9:1288-1296. DOI: 10.1038/ni.1656.
Lin JX, Li P, Liu D, Jin HT, He J, Ata Ur Rasheed M, Rochman Y, Wang L, Cui K, Liu C, Kelsall BL, Ahmed R, Leonard WJ. 2012. Critical Role of STAT5 transcription factor tetramerization for cytokine responses and normal immune function. Immunity 36:586-599. DOI: 10.1016/j.immuni.2012.02.017.
Liu Y, Yang T, Li H, Li MH, Liu J, Wang YT, Yang SX, Zheng J, Luo XY, Lai Y, Yang P, Li LM, Zou Q. 2013. BD750, a benzothiazole derivative, inhibits T cell proliferation by affecting the JAK3/STAT5 signalling pathway. Br J Pharmacol 168:632-643. DOI: 10.1111/j.1476-5381.2012.02172.x.
Losman JA, Chen XP, Hilton D, Rothman P. 1999. Cutting edge: SOCS-1 is a potent inhibitor of IL-4 signal transduction. J Immunol 162:3770-3774.
McDyer JF, Li Z, John S, Yu X, Wu CY, Ragheb JA. 2002. IL-2 receptor blockade inhibits late, but not early, IFN-gamma and CD40 ligand expression in human T cells: disruption of both IL-12-dependent and -independent pathways of IFN-gamma production. J Immunol 169:2736-2746. DOI: 10.4049/jimmunol.169.5.2736.
Rani A, Afzali B, Kelly A, Tewolde-Berhan L, Hackett M, Kanhere AS, Pedroza-Pacheco I, Bowen H, Jurcevic S, Jenner RG, Cousins DJ, Ragheb JA, Lavender P, John S. 2011. IL-2 regulates expression of C-MAF in human CD4 T cells. J Immunol 187:3721-3729. DOI: 10.4049/jimmunol.1002354.
Shatynski KE, Chen H, Kwon J, Williams MS. 2012. Decreased STAT5 phosphorylation and GATA-3 expression in NOX2-deficient T cells: role in T helper development. Eur J Immunol 42:3202-3211. DOI: 10.1002/eji.201242659.
Shipley JM, Waxman DJ. 2004. Simultaneous, bidirectional inhibitory crosstalk between PPAR and STAT5b. Toxicol Appl Pharmacol 199:275-284. DOI: 10.1016/j.taap.2003.12.020.
Vijayanand P, Seumois G, Simpson LJ, Abdul-Wajid S, Baumjohann D, Panduro M, Huang X, Interlandi J, Djuretic IM, Brown DR, Sharpe AH, Rao A, Ansel KM. 2012. Interleukin-4 production by follicular helper T cells requires the conserved Il4 enhancer hypersensitivity site V. Immunity 36:175-187. DOI: 10.1016/j.immuni.2011.12.014.
Waldmann TA. 1989. The multi-subunit interleukin-2 receptor. Annu Rev Biochem 58:875-911. DOI: 10.1146/annurev.bi.58.070189.004303.
Willerford DM, Chen J, Ferry JA, Davidson L, Ma A, Alt FW. 1995. Interleukin-2 receptor alpha chain regulates the size and content of the peripheral lymphoid compartment. Immunity 3:521-530.
Yasukawa H, Sasaki A, Yoshimura A. 2000. Negative regulation of cytokine signaling pathways. Annu Rev Immunol 18:143-164. DOI: 10.1146/annurev.immunol.18.1.143.
Zhang H, Conrad DM, Butler JJ, Zhao C, Blay J, Hoskin DW. 2004. Adenosine acts through A2 receptors to inhibit IL-2-induced tyrosine phosphorylation of STAT5 in T lymphocytes: role of cyclic adenosine 3',5'-monophosphate and phosphatases. J Immunol 173:932-944. DOI: 10.4049/jimmunol.173.2.932.
Zhu J, Cote-Sierra J, Guo L, Paul WE. 2003. Stat5 activation plays a critical role in Th2 differentiation. Immunity 19:739-748. DOI: 10.1016/s1074-7613(03)00292-9.
Zhu J, Min B, Hu-Li J, Watson CJ, Grinberg A, Wang Q, Killeen N, Urban JF, Jr., Guo L, Paul WE. 2004. Conditional deletion of Gata3 shows its essential function in T(H)1-T(H)2 responses. Nat Immunol 5:1157-1165. DOI: 10.1038/ni1128.